Regulon: BirA regulon
Species: Clostridium bartlettii DSM 16795
Database: RegPrecise 3
Biological process: Biotin biosynthesis
Effector: Biotin
Regulator family: BirA
Regulator locus tag: CLOBAR_00233
Regulog: BirA - Clostridia-2
Regulator type: Transcription factor
Regulation mode: repressor
Size: 1 genes in 1 operons
Method: comparative genomics reconstruction; positions are relative to the first gene's start codon

Regulated operons:
Operon bioY2
  Site: ATGTTAAC-(16)-GTTAACGT at -104 (score 7.8)
  bioY2 (CLOBAR_00985): Substrate-specific component BioY of biotin ECF transporter
